# References for The Cell Penetrating Peptide (CPP) Functional Family (TC 2.B.9)

Alimohamadi, H., J. de Anda, M.W. Lee, N.W. Schmidt, T. Mandal, and G.C.L. Wong. (2023). How Cell-Penetrating Peptides Behave Differently from Pore-Forming Peptides: Structure and Stability of Induced Transmembrane Pores. J. Am. Chem. Soc. 145: 26095-26105.
Brasseur, R. and G. Divita. (2010). Happy birthday cell penetrating peptides: already 20 years. Biochim. Biophys. Acta. 1798: 2177-2181.
Daniels, D.S., and A. Schepartz (2007). Intrinsically cell-permeable miniature proteins based on a minimal cationic PPII motif. J Am Chem Soc 129: 14578-9.
De la Vieja, A., M.D. Reed, C.S. Ginter, and N. Carrasco. (2007). Amino acid residues in transmembrane segment IX of the Na+/I- symporter play a role in its Na+ dependence and are critical for transport activity. J. Biol. Chem. 282: 25290-25298.
Deshayes, S., M. Morris, F. Heitz, and G. Divita. (2008). Delivery of proteins and nucleic acids using a non-covalent peptide-based strategy. Adv Drug Deliv Rev 60: 537-547.
Deshayes, S., M.C. Morris, G. Divita, and F. Heitz. (2005). Interactions of primary amphipathic cell penetrating peptides with model membranes: consequences on the mechanisms of intracellular delivery of therapeutics. Curr Pharm Des 11: 3629-3638.
Deshayes, S., T. Plénat, P. Charnet, G. Divita, G. Molle, and F. Heitz. (2006). Formation of transmembrane ionic channels of primary amphipathic cell-penetrating peptides. Consequences on the mechanism of cell penetration. Biochim. Biophys. Acta. 1758: 1846-1851.
Durzyńska, J., &.#.3.2.1.;. Przysiecka, R. Nawrot, J. Barylski, G. Nowicki, A. Warowicka, O. Musidlak, and A. Goździcka-Józefiak. (2015). Viral and other cell-penetrating peptides as vectors of therapeutic agents in medicine. J Pharmacol Exp Ther 354: 32-42.
Foged, C., and H.M. Nielsen (2008). Cell-penetrating peptides for drug delivery across membrane barriers. Expert Opin Drug Deliv 5: 105-17.
Grdisa, M. (2011). The delivery of biologically active (therapeutic) peptides and proteins into cells. Curr. Med. Chem. 18: 1373-1379.
Guterstam P., Madani F., Hirose H., Takeuchi T., Futaki S., El Andaloussi S., Graslund A. and Langel U. (2009). Elucidating cell-penetrating peptide mechanisms of action for membrane interaction, cellular uptake, and translocation utilizing the hydrophobic counter-anion pyrenebutyrate. Biochim Biophys Acta. 1788(12):2509-17.
Hansen, M., K. Kilk, and U. Langel (2008). Predicting cell-penetrating peptides. Adv Drug Deliv Rev 60: 572-9.
Henriques, S.T. and M.A. Castanho. (2004). Consequences of nonlytic membrane perturbation to the translocation of the cell penetrating peptide pep-1 in lipidic vesicles. Biochemistry 43: 9716-9724.
Henriques, S.T. and M.A. Castanho. (2008). Translocation or membrane disintegration? Implication of peptide-membrane interactions in pep-1 activity. J Pept Sci 14: 482-487.
Henriques, S.T., A. Quintas, L.A. Bagatolli, F. Homblé, and M.A. Castanho. (2007). Energy-independent translocation of cell-penetrating peptides occurs without formation of pores. A biophysical study with pep-1. Mol. Membr. Biol. 24: 282-293.
Herce, H.D., and A.E. Garcia. (2007). Molecular dynamics simulations suggest a mechanism for translocation of the HIV-1 TAT peptide across lipid membranes. Proc. Natl. Acad. Sci. USA 104: 20805-20810.
Hu, J., Y. Lou, and F. Wu. (2019). Improved Intracellular Delivery of Polyarginine Peptides with Cargoes. J Phys Chem B 123: 2636-2644.
Jones, A.T. (2008). Gateways and tools for drug delivery: Endocytic pathways and the cellular dynamics of cell penetrating peptides. Int J Pharm 354: 34-8.
Klug, J., M.V. Berberián, J.M. López Martí, L.S. Mayorga, and M.G. Del Pópolo. (2024). Membrane Binding Strength vs Pore Formation Cost─What Drives the Membrane Permeation of Nanoparticles Coated with Cell-Penetrating Peptides? J Phys Chem B 128: 937-948.
Kurzawa L., Pellerano M. and Morris MC. (2010). PEP and CADY-mediated delivery of fluorescent peptides and proteins into living cells. Biochim Biophys Acta. 1798(12):2274-85.
Lebleu, B., H.M. Moulton, R. Abes, G.D. Ivanova, S. Abes, D.A. Stein, P.L. Iversen, A.A. Arzumanov, and M.J. Gait (2008). Cell penetrating peptide conjugates of steric block oligonucleotides. Adv Drug Deliv Rev 60: 517-29.
Li, M., J. Li, X. Lu, R. Schroder, A. Chandramohan, W.P. Wuelfing, A.C. Templeton, W. Xu, M. Gindy, F. Kesisoglou, J. Ling, T. Sawyer, C.S. Verma, A.W. Partridge, and Y. Su. (2024). Molecular Mechanism of P53 Peptide Permeation through Lipid Membranes from Solid-State NMR Spectroscopy and Molecular Dynamics Simulations. J. Am. Chem. Soc. 146: 23075-23091.
Li, X., J. Huang, M.A. Holden, and M. Chen. (2017). Peptide-Mediated Membrane Transport of Macromolecular Cargo Driven by Membrane Asymmetry. Anal Chem 89: 12369-12374.
Meade, B.R., and S.F. Dowdy (2008). Enhancing the cellular uptake of siRNA duplexes following noncovalent packaging with protein transduction domain peptides. Adv Drug Deliv Rev 60: 530-6.
Muñoz-Gacitúa, D., F. Guzman, and B. Weiss-López. (2022). Insights into the equilibrium structure and translocation mechanism of TP1, a spontaneous membrane-translocating peptide. Sci Rep 12: 19880.
Mussbach, F., M. Franke, A. Zoch, B. Schaefer, and S. Reissmann. (2011). Transduction of peptides and proteins into live cells by cell penetrating peptides. J. Cell. Biochem. 112: 3824-3833.
Nakase, I., T. Takeuchi, G. Tanaka, and S. Futaki (2008). Methodological and cellular aspects that govern the internalization mechanisms of arginine-rich cell-penetrating peptides. Adv Drug Deliv Rev 60: 598-607.
Nelson, A.R., L. Borland, N.L. Allbritton, and C.E. Sims (2007). Myristoyl-based transport of peptides into living cells. Biochemistry 46: 14771-81.
Pujals, S., E. Sabidó, T. Tarragó, and E. Giralt. (2007). all-D proline-rich cell-penetrating peptides: a preliminary in vivo internalization study. Biochem Soc Trans 35: 794-796.
Pujals, S., J. Fernandez-Carneado, MD Ludevid, and E. Giralt (2008). D-SAP: A New, Noncytotoxic, and Fully Protease Resistant Cell-Penetrating Peptide. ChemMedChem 3: 296-301.
Ramírez, P.G., M.G. Del Pópolo, J.A. Vila, I. Szleifer, and G.S. Longo. (2019). Adsorption and insertion of polyarginine peptides into membrane pores: The trade-off between electrostatics, acid-base chemistry and pore formation energy. J Colloid Interface Sci 552: 701-711. [Epub: Ahead of Print]
Rennert, R., I. Neundorf, and A.G. Beck-Sickinger (2008). Calcitonin-derived peptide carriers: mechanisms and application. Adv Drug Deliv Rev 60: 485-98.
Seisel, Q., F. Pelletier, S. Deshayes, and P. Boisguerin. (2019). How to evaluate the cellular uptake of CPPs with fluorescence techniques: Dissecting methodological pitfalls associated to tryptophan-rich peptides. Biochim. Biophys. Acta. Biomembr 1861: 1533-1545.
Soza, A., A. Norambuena, J. Cancino, E. de la Fuente, P. Henklein, and A. González. (2004). Sorting competition with membrane-permeable peptides in intact epithelial cells revealed discrimination of transmembrane proteins not only at the trans-Golgi network but also at pre-Golgi stages. J. Biol. Chem. 279: 17376-17383.
Torchilin, V.P. (2008). Tat peptide-mediated intracellular delivery of pharmaceutical nanocarriers. Adv Drug Deliv Rev 60: 548-58.
Trofimenko, E., G. Grasso, M. Heulot, N. Chevalier, M.A. Deriu, G. Dubuis, Y. Arribat, M. Serulla, S. Michel, G. Vantomme, F. Ory, L.C. Dam, J. Puyal, F. Amati, A. Lüthi, A. Danani, and C. Widmann. (2021). Genetic, cellular and structural characterization of the membrane potential-dependent cell-penetrating peptide translocation pore. Elife 10:. [Epub: Ahead of Print]
Wang, S., Z. Li, D. Aispuro, N. Guevara, J. Van Valkenburgh, B. Chen, X. Zhou, M.N. McCarroll, F. Ji, X. Cong, P. Sarkar, R. Chaudhuri, Z. Guo, N.P. Perkins, S. Shao, J.K. Sello, K. Chen, and M. Xue. (2022). Hydroxyl-Rich Hydrophilic Endocytosis-Promoting Peptide with No Positive Charge. J. Am. Chem. Soc. [Epub: Ahead of Print]
Zhang, D., J. Wang, and D. Xu. (2016). Cell-penetrating peptides as noninvasive transmembrane vectors for the development of novel multifunctional drug-delivery systems. J Control Release 229: 130-139.
Zhang, R., H. Deng, Y. Lin, X. Wang, B. He, W. Dai, H. Zhang, Y. Zheng, Q. Zhang, and X. Wang. (2021). A common strategy to improve transmembrane transport in polarized epithelial cells based on sorting signals: Guiding nanocarriers to TGN rather than to the basolateral plasma membrane directly. J Control Release 339: 430-444. [Epub: Ahead of Print]
Ziegler, A. (2008). Thermodynamic studies and binding mechanisms of cell-penetrating peptides with lipids and glycosaminoglycans. Adv Drug Deliv Rev 60: 580-97.